Siremadlin (USAN/INN)
KEGG drug D12417

## Properties
Formula: C26H24Cl2N6O4
Exact mass: 554.1236
Mol weight: 555.41

## Efficacy
Antineoplasitc, MDM2 inhibitor

## Targets
MDM2

## Pathways of the targets
p53 signaling pathway (hsa04115)
Ubiquitin mediated proteolysis (hsa04120)

## Classification
Target-based classification of drugs > Enzymes > Transferases (EC2) > E3 ubiquitin-protein ligase > MDM2

## Comment
Chemical structure group: DG03238

## Cross-references
CAS: 1448867-41-1
PubChem: 497620830
PDB-CCD: 9QW[PDBj]
